SARS-CoV-2 and COVID-19: Is interleukin-6 (IL-6) the ‘culprit lesion’ of ARDS onset? What is there besides Tocilizumab? SGP130Fc
SARS-CoV-2 and COVID-19: Is interleukin-6 (IL-6) the ‘culprit lesion’ of ARDS onset? What is there besides Tocilizumab? SGP130Fc. Giuseppe Magro. Cytokine X. 2020 Jun;2(2):100029. PMC7224649, F1

This diagram shows the classic signaling pathway (mediated by the membrane-bound form of IL-6 receptor, mIL6R) which is believed to be the anti-inflammatory one and the trans-signaling pathway (mediated by the soluble form of IL-6 receptor, sIL6-R) which is believed to be the pro-inflammatory one. Tocilizumab inhibits both of them, SGP130Fc inhibits only the trans-signaling pathway.

Possible Homo sapiens genes, matched automatically to the figure's text: IL6, JAK1, JAK2, JAK3, TYK2, STAT1, STAT5A, STAT6, STAT2, STAT3, STAT4, STAT5B
